MNXR175065: xenobiotic-transporting ATPase

Reaction: H(+) (MNXM1) [side 1] + mycinamicin III (MNXM2694) [side 2] + ADP (MNXM40333) [side 1] + phosphate (MNXM9) [side 1] = mycinamicin III (MNXM2694) [side 1] + ATP (MNXM3) [side 1] + H2O (WATER) [side 1]
Mass and charge balanced. Transport between compartments.
Compounds:
- H(+) (MNXM1; mnx:PROTON), H, charge 1, SMILES [H+]
- mycinamicin III (MNXM2694; chebi:63308), C36H60NO11, charge 1, SMILES CC[C@H]1OC(=O)/C=C/[C@H](C)[C@@H](O[C@@H]2O[C@H](C)C[C@H]([NH+](C)C)[C@H]2O)[C@@H](C)C[C@@H](C)C(=O)/C=C/C=C/[C@@H]1CO[C@@H]1O[C@H](C)[C@@H](O)[C@@H](O)[C@H]1OC
- ADP (MNXM40333; chebi:456216), C10H12N5O10P2, charge -3, SMILES NC1=NC=NC2=C1N=CN2[C@@H]1O[C@H](COP(=O)([O-])OP(=O)([O-])[O-])[C@@H](O)[C@H]1O
- phosphate (MNXM9; chebi:43474), HO4P, charge -2, SMILES [H]OP(=O)([O-])[O-]
- ATP (MNXM3; chebi:30616), C10H12N5O13P3, charge -4, SMILES NC1=NC=NC2=C1N=CN2[C@@H]1O[C@H](COP(=O)([O-])OP(=O)([O-])OP(=O)([O-])[O-])[C@@H](O)[C@H]1O
- H2O (WATER; mnx:WATER), H2O, charge 0, SMILES [H]O[H]
EC numbers: 3.6.3.44 (Transferred entry: 7.6.2.2)

The same reaction in each source database:
- ModelSEED rxn18762 (xenobiotic-transporting ATPase; 3.6.3.44-RXN.ce.metaexp.CPD-13820_CPD-13820; ATP phosphohydrolase (steroid-exporting); ATP phosphohydrolase (xenobiotic-exporting); MDR protein; P-glycoprotein; PDR protein; multidrug-resistance protein; pleiotropic-drug-resistance protein; steroid-transporting ATPase): H2O [inside] + ATP [inside] + Mycinamicin III [inside] = ADP [inside] + Phosphate [inside] + H+ [inside] + Mycinamicin III [outside]
